Reaction: anthranilate = 4-hydroxy-2(1H)-quinolone
Not balanced or not checked.
Compounds:
- anthranilate (MNXM188; chebi:16567), C7H6NO2, charge -1, SMILES NC1=C(C(=O)[O-])C=CC=C1
- 4-hydroxy-2(1H)-quinolone (MNXM4364; chebi:75926), C9H7NO2, charge 0, SMILES O=C1C=C(O)C2=CC=CC=C2N1

The same reaction in each source database:
- KEGG: Anthranilate <=> 4-Hydroxy-2-quinolone
- ModelSEED: Anthranilate = 4-Hydroxy-2-quinolone

Names: R08473

Source identifiers: KEGG R08473, ModelSEED rxn12118
MetaNetX MNXR112018
